One subsystem of OptFlux repository model iCyj826, a genome-scale metabolic model of an organism that the file does not name: 2 reactions and 2 genes.
The model file names no subsystems; reactions are grouped by the subsystem or pathway that their identifiers have in BiGG, VMH, KEGG or MetaCyc, so a group may be only a fragment of its pathway.

reaction | equation | compartment | EC | gene rule | PMID
alcohol:NAD+ oxidoreductase | NAD + (2-Naphthyl)methanol <=> NADH + H+ + 2-Naphthaldehyde | cytosol | 1.1.1.1 | (Cyan7822_1604) and (Cyan7822_3475) | -
alcohol:NAD+ oxidoreductase | NAD + 1-Naphthalenemethanol <=> NADH + H+ + 1-Naphthaldehyde | cytosol | 1.1.1.1 | (Cyan7822_1604) and (Cyan7822_3475) | -

Genes: Cyan7822_1604, Cyan7822_3475

Subsystem: Naphthalene degradation